Pathway: enterobactin biosynthesis
Organism: Escherichia coli (strain K12)

Class: Siderophore biosynthesis

Member: 2,3-dihydro-2,3-dihydroxybenzoate dehydrogenase, gene entA (b0596), UniProt P15047, EC 1.3.1.28
  (2S,3S)-2,3-dihydroxy-2,3-dihydrobenzoate + NAD(+) = 2,3-dihydroxybenzoate + NADH + H(+) [RHEA:23824] PMID:2144454
  Regulation: Inhibited by cis-2-hydroxy-3-cyclohexen-1-carboxylate, cis-2-hydroxycyclohexane-1-carboxylate and trans-2-hydroxycyclohexane-1-carboxylate.
  Function: Involved in the biosynthesis of the siderophore enterobactin (enterochelin), which is a macrocyclic trimeric lactone of N-(2,3-dihydroxybenzoyl)-serine. Catalyzes the reversible NAD-dependent oxidation of the C3-hydroxyl group of 2,3-dihydro-2,3-dihydroxybenzoate (2,3-diDHB), producing the transient intermediate 2-hydroxy-3-oxo-4,6-cyclohexadiene-1-carboxylate, which undergoes rapid aromatization to the final product, 2,3-dihydroxybenzoate (2,3-DHB). Only the compounds with a C3-hydroxyl group such as methyl 2,3-dihydro-2,3-dihydroxybenzoate, methyl-3-hydroxy-1,4-cyclohexadiene-1-carboxylate, trans-3-hydroxy-2-cyclohexene-1-carboxylate, cis-3-hydroxy-4-cyclohexene-1-carboxylate, cis-3-hydroxycyclohexane-1-carboxylic acid are oxidized to the corresponding ketone products. The stereospecificity of the C3 allylic alcohol group oxidation is 3R in a 1R,3R dihydro substrate. It can also increase the DHB-AMP ligase activity of EntE by interaction EntE.
  Evidence for the pathway: curator inference
Member: Enterobactin synthase component B, gene entB (b0595), UniProt P0ADI4, EC 6.3.2.14, 3.3.2.1
  3 2,3-dihydroxybenzoate + 3 L-serine + 6 ATP = enterobactin + 6 AMP + 6 diphosphate + 4 H(+) [RHEA:30571] PMID:16632253, PMID:2139796, PMID:9214294, PMID:9485415
  isochorismate + H2O = (2S,3S)-2,3-dihydroxy-2,3-dihydrobenzoate + pyruvate [RHEA:11112] PMID:16632253, PMID:2139796, PMID:9214294, PMID:9485415
  Cofactors: Mg(2+)
  Regulation: Inhibited by 3-[(carboxyethenyl)oxy]-6-hydroxy-1-benzoic acid and 3-[(carboxyethenyl)oxy]benzoic acid.
  Location: Cytoplasm
  Evidence for the pathway: curator inference (PMID:9214294)
Member: Isochorismate synthase EntC, gene entC (b0593), UniProt P0AEJ2, EC 5.4.4.2
  chorismate = isochorismate [RHEA:18985] PMID:17243787, PMID:20079748, PMID:2139795
  Cofactors: Mg(2+)
  Function: Involved in the biosynthesis of the siderophore enterobactin (macrocyclic trimeric lactone of N-(2,3-dihydroxybenzoyl)-serine). Catalyzes the reversible conversion of chorismate to isochorismate.
  Evidence for the pathway: curator inference
Member: Enterobactin synthase component D, gene entD (b0583), UniProt P19925, EC 2.7.8.-
  apo-[aryl-carrier protein] + CoA = holo-[aryl-carrier protein] + adenosine 3',5'-bisphosphate + H(+) [RHEA:48404] PMID:9214294, PMID:9485415
  apo-[peptidyl-carrier protein] + CoA = holo-[peptidyl-carrier protein] + adenosine 3',5'-bisphosphate + H(+) [RHEA:46228] PMID:9214294, PMID:9485415
  Cofactors: Mg(2+)
  Location: Membrane
  Evidence for the pathway: curator inference (PMID:9214294)
Member: Enterobactin synthase component E, gene entE (b0594), UniProt P10378, EC 6.3.2.14, 6.2.1.71
  3 2,3-dihydroxybenzoate + 3 L-serine + 6 ATP = enterobactin + 6 AMP + 6 diphosphate + 4 H(+) [RHEA:30571] PMID:10688898, PMID:16567620, PMID:19852513, PMID:20359185, PMID:20845982, PMID:2531000, PMID:9214294
  2,3-dihydroxybenzoate + holo-[ACP] + ATP = 2,3-dihydroxybenzoyl-[ACP] + AMP + diphosphate [RHEA:61652] PMID:10688898, PMID:16567620, PMID:19852513, PMID:20359185, PMID:20845982, PMID:2531000
  2,3-dihydroxybenzoyl-5'-AMP + holo-[ACP] = 2,3-dihydroxybenzoyl-[ACP] + AMP + H(+) [RHEA:48604] PMID:10688898, PMID:16567620, PMID:19852513, PMID:20359185, PMID:20845982, PMID:9214294, PMID:9485415
  Regulation: Inhibited by the adenylate analogs, 5'-O-[N-(salicyl)sulfamoyl]adenosine (Sal-AMS) and 5'-O-[N-(2,3-dihydroxybenzoyl)sulfamoyl]adenosine (DHB-AMS). Adenylation of 2,3-dihydroxybenzoate (DHB) is enhanced by a protein-protein interaction between the EntA and EntE.
  Location: Membrane
  Evidence for the pathway: curator inference (PMID:9485415)
Member: Enterobactin synthase component F, gene entF (b0586), UniProt P11454, EC 6.3.2.14, 6.2.1.72
  3 2,3-dihydroxybenzoate + 3 L-serine + 6 ATP = enterobactin + 6 AMP + 6 diphosphate + 4 H(+) [RHEA:30571] PMID:216414, PMID:9485415
  holo-[peptidyl-carrier protein] + L-serine + ATP = L-seryl-[peptidyl-carrier protein] + AMP + diphosphate [RHEA:61704] PMID:9485415, PMID:10688898, PMID:1338974, PMID:1826089, PMID:216414
  Cofactors: pantetheine 4'-phosphate
  Regulation: Adenylation activity is increased in the presence of the MbtH-like protein YbdZ.
  Location: Cytoplasm
  Function: Involved in the biosynthesis of the siderophore enterobactin (enterochelin), which is a macrocyclic trimeric lactone of N-(2,3-dihydroxybenzoyl)-serine (PubMed:1338974, PubMed:1826089, PubMed:216414, PubMed:9485415). EntF catalyzes the activation of L-serine via ATP-dependent PPi exchange reaction to form seryladenylate (PubMed:10688898, PubMed:1338974, PubMed:1826089, PubMed:9485415). Activated L-serine is loaded onto the peptidyl carrier domain via a thioester linkage to the phosphopanthetheine moiety, forming seryl-S-Ppant-EntF (PubMed:9485415). EntF acts then as the sole catalyst for the formation of the three amide and three ester linkages found in enterobactin, using seryladenylate and 2,3-dihydroxybenzoate-S-Ppant-EntB (DHB-S-Ppant-EntB) as substrates, via the formation of a DHB-Ser-S-Ppant-EntF intermediate (PubMed:9485415).
  Evidence for the pathway: experimental (PMID:1826089, PMID:216414, PMID:9485415)
Member: Proofreading thioesterase EntH, gene entH (b0597), UniProt P0A8Y8, EC 3.1.2.-
  Location: Cytoplasm
  Function: Required for optimal enterobactin synthesis. Acts as a proofreading enzyme that prevents EntB misacylation by hydrolyzing the thioester bound existing between EntB and wrongly charged molecules. Displays esterase activity toward a wide range of substrates, including acyl-CoAs and aryl-CoAs.
  Evidence for the pathway: experimental (PMID:17675380)
